MIR552 (Homo sapiens): relations recorded in Comparative Toxicogenomics Database

MIR552 is affected by Radon [PMID 23294299]; chenodeoxycholic acid [PMID 27174168]; sodium arsenite [PMID 28972549].